A pathway in Caenorhabditis elegans.

Interactions:
- Insulin-like signals stimulates DAF-2/InR
- DAF-2/InR inhibits [Reproductive longevity] (insulin/IGF-1 pathway can diverge to regulate the timing of reproduction independently of longevity (Dillin et al., 2002a).; PMID 16530049, 12399591)
- DAF-2/InR stimulates AGE-1/PI3K (AGE-1 works in a parallel pathway downstream of daf-2 signaling.; PMID 10364160)
- DAF-2/InR inhibits [Dauer development]
- SGK-1 is converted to DAF-16/FOXO {P}
- DAF-16/FOXO {P} -- 14-3-3 (ftt-2) (PMID 9716402, 21531333)
- JKK-1 is converted to JNK-1 {P} (JKK-1 is the upstream kinase of JNK-1 and phosphorylation of JNK-1 is required for lifespan extension.; PMID 15767565)
- JNK-1 {P} -- DAF-16/FOXO {P, Me} (JNK-1 phosphorylates DAF-16 leading to its translocation to the nucleus.; PMID 15767565)
- DAF-16/FOXO {P, Me} leads to DAF-16/FOXO {Me, P} [nucleus] (dashed line; PRMT-1 phosphorylated DAF-16 translocates to the nucleus.; JNK-1 phosphorylates DAF-16 leading to its translocation to the nucleus.; PMID 21531333, 15767565)
- DAF-16/FOXO {Me, P} [nucleus] leads to DAF-16/FOXO (dashed line)
- DAF-16/FOXO leads to [Proteosome degradation pathway] (RLE-1 regulates the cytoplasmic sequestration of DAF-16.; PMID 17276341)
- DAF-16/FOXO + (AKT-1/Akt/PKB, AKT-2/Akt/PKB) is converted to DAF-16/FOXO {P}
- DAF-16/FOXO + PRMT-1 is converted to DAF-16/FOXO {P, Me}
- RLE-1 -- DAF-16/FOXO (RLE-1 physically interacts with DAF-16. RLE-1 C terminus is required for the interaction of RLE-1 with DAF-16.; PMID 17276341)
- PIP2 leads to PIP3 (catalysed by AGE-1/PI3K)
- PIP2 stimulates PDK-1/PKD1 (WormBase WBInteraction000518714; PMID 10364160)
- PIP3 leads to PIP2 (catalysed by DAF-18/PTEN; PMID 9885576)
- PIP3 stimulates (AKT-1/Akt/PKB, AKT-2/Akt/PKB) (an activating mutation in akt-1 or increased dosage of akt-1(+) can bypass the normal requirement for AGE-1 PI3K signaling but still partially depends on DAF-2 signaling, showing that akt-1 is the major output of PI3K signaling but not the only output of the DAF-2 insulinlike receptor; PMID 9716402)
- PDK-1/PKD1 stimulates (AKT-1/Akt/PKB, AKT-2/Akt/PKB) (WormBase WBInteraction000518714; PMID 10364160)

Also drawn, without a connecting line: SMK-1 [nucleus]

Genes and proteins (15): age-1, ftt-2, daf-18, daf-2, pdk-1, akt-1, akt-2, daf-16, jnk-1, jkk-1, prmt-1, rle-1, smk-1, sgk-1, daf-15

Metabolites: PIP2 (CHEBI:18348), PIP3 (CHEBI:16618)

Pathway name: Aging
Organism: Caenorhabditis elegans. WikiPathways WP2313.
Classified as: insulin signaling pathway; aging pathway

Aging in C. elegans involves measurable declines in morphology, reproduction, and behavior.  Understanding the cellular and molecular processes leading to senescence in this nematode began in the early 1980s with the targeted identification of mutants that extended life span (an AGE phenotype). These studies identified at least two key regulators of life span, DAF-2, an insulin/IGF receptor ortholog, and DAF-16, a Forkhead-related transcription factor. Since then many more genes and pathways involved in senescence have been identified. Almost all of these genes play important roles in cellular and organismal-level processes other than aging, such as dauer formation, stress response, feeding, and chemosensation.

Linked pathways: Proteosome degradation pathway; Dauer development; Oxidative stress response; Innate Immunity; DNA damage repair; Reproductive longevity
Diagram labels: KEY; Blocks action, inhibits; Activates through modification; Binds to; Activates in general; Translocates; Converts to; Phosphorylated; Methylated; Longevity promoting action; Longevity reducing action; Process
Notes on components:
- AGE-1/PI3K: age-1 encodes a homologue of mammalian phosphatidylinositol-3-OH kinase catalytic subunit.
- DAF-18/PTEN: daf-18 functions upstream to akt-1 and akt-2
- DAF-18/PTEN: daf-18 acts downstream of age-1
- DAF-2/InR: insulin/IGF-1 pathway can diverge to regulate the timing of reproduction independently of longevity (Dillin et al., 2002a).
- DAF-16/FOXO {P}: PRMT-1 specifically methylates the C terminus of the forkhead domain (FH-C) in DAF-16 blocking binding to 14-3-3 protein.
- DAF-16/FOXO {P}: DAF-16 is predominantly localized in the cytoplasm as a result of inhibitory phosphorylation of Ser/Thr residues by the AKT and SGK kinases.
- DAF-16/FOXO {P}: T242 is an AKT-mediated phosphorylation site in DAF-16
- JNK-1 {P}: DAF-16 binds to JNK-1.
- JNK-1 {P}: JNK-1 binds and phosphorylates DAF-16.
- DAF-16/FOXO {P, Me}: DAF-16 bound directly to PRMT-1 in in vitro pulldown assays , HA-PRMT-1 was coimmunoprecipitated with FLAG-DAF-16 only when the both proteins were coexpressed.
- RLE-1: age-1 encodes a homologue of mammalian phosphatidylinositol-3-OH kinase catalytic subunit.
- RLE-1: RLE-1 physically interacts with DAF-16. RLE-1 C terminus is required for the interaction of RLE-1 with DAF-16.
- SMK-1: SMK-1 was temporally and spatially colocalized with active DAF-16.
- SMK-1: smk-1 RNAi does not cause a general sickness in long-lived animals but rather specifically affects IIS-regulated life span.
- SMK-1: DAF-16 and SMK-1 do not directly or indirectly regulate expression or localization of one another.
- SMK-1: SMK-1 specifies the longevity function of DAF-16 by affecting the efficiency of transcription of DAF-16 target genes involved in oxidative and UV stress response and innate immunity but is not required for DAF-16 regulation of heat-stress-response genes.
- SGK-1: DAF-16 is predominantly localized in the cytoplasm as a result of inhibitory phosphorylation of Ser/Thr residues by the AKT and SGK kinases.
- daf-15: Reduced smk-1 resulted in increased expression of daf-15 mRNA, suggesting that SMK-1 is required for the transcriptional repressor activity of DAF-16
- DAF-16/FOXO: PRMT-1 specifically methylates the C terminus of the forkhead domain (FH-C) in DAF-16 blocking binding to 14-3-3 protein.
- DAF-16/FOXO: DAF-16 is predominantly localized in the cytoplasm as a result of inhibitory phosphorylation of Ser/Thr residues by the AKT and SGK kinases.
- DAF-16/FOXO: T242 is an AKT-mediated phosphorylation site in DAF-16
Literature for components:
- AGE-1/PI3K: PMID 8700226
- DAF-18/PTEN: PMID 9885576, 7789761
- DAF-2/InR: PMID 9252323
- PDK-1/PKD1: PMID 10364160
- AKT-1/Akt/PKB: PMID 10364160, 9716402
- AKT-2/Akt/PKB: PMID 10364160, 9716402
- DAF-16/FOXO {P}: PMID 9353126, 9360933, 21531333, 9716402
- JNK-1 {P}: PMID 15767565
- DAF-16/FOXO {Me, P}: PMID 9353126, 9360933, 15767565
- JKK-1: PMID 15767565
- PRMT-1: PMID 21531333
- DAF-16/FOXO {P, Me}: PMID 21531333
- DAF-16/FOXO: PMID 17276341
- RLE-1: PMID 17276341
- SMK-1: PMID 16530049
- daf-15: PMID 16530049
- DAF-16/FOXO: PMID 9353126, 9360933, 21531333, 9716402
References:
- Lapierre LR et al. (2012) Lessons from C. elegans: signaling pathways for longevity. Trends Endocrinol Metab. PMID 22939742
- Lin K et al. (1997) daf-16: An HNF-3/forkhead family member that can function to double the life-span of Caenorhabditis elegans. Science. PMID 9360933
- Paradis S et al. (1998) Caenorhabditis elegans Akt/PKB transduces insulin receptor-like signals from AGE-1 PI3 kinase to the DAF-16 transcription factor. Genes Dev. PMID 9716402
- Li W et al. (2007) RLE-1, an E3 ubiquitin ligase, regulates C. elegans aging by catalyzing DAF-16 polyubiquitination. Dev Cell. PMID 17276341
- Kimura KD et al. (1997) daf-2, an insulin receptor-like gene that regulates longevity and diapause in Caenorhabditis elegans. Science. PMID 9252323
- Wolff S et al. (2006) SMK-1, an essential regulator of DAF-16-mediated longevity. Cell. PMID 16530049
- Larsen PL et al. (1995) Genes that regulate both development and longevity in Caenorhabditis elegans. Genetics. PMID 7789761
- Ogg S et al. (1997) The Fork head transcription factor DAF-16 transduces insulin-like metabolic and longevity signals in C. elegans. Nature. PMID 9353126
- Takahashi Y et al. (2011) Asymmetric arginine dimethylation determines life span in C. elegans by regulating forkhead transcription factor DAF-16. Cell Metab. PMID 21531333
- Ogg S et al. (1998) The C. elegans PTEN homolog, DAF-18, acts in the insulin receptor-like metabolic signaling pathway. Mol Cell. PMID 9885576
- Oh SW et al. (2005) JNK regulates lifespan in Caenorhabditis elegans by modulating nuclear translocation of forkhead transcription factor/DAF-16. Proc Natl Acad Sci U S A. PMID 15767565
- Dillin A et al. (2002) Timing requirements for insulin/IGF-1 signaling in C. elegans. Science. PMID 12399591
- Morris JZ et al. (1996) A phosphatidylinositol-3-OH kinase family member regulating longevity and diapause in Caenorhabditis elegans. Nature. PMID 8700226
- Paradis S et al. (1999) A PDK1 homolog is necessary and sufficient to transduce AGE-1 PI3 kinase signals that regulate diapause in Caenorhabditis elegans. Genes Dev. PMID 10364160
- Zhou KI et al. (2011) Longevity and stress in Caenorhabditis elegans. Aging (Albany NY). PMID 21937765